DNAH14 (Homo sapiens): relations recorded in Comparative Toxicogenomics Database

DNAH14 is affected by Gold [PMID 25523186]; Manganese [PMID 17175027]; N(alpha)-methyl-L-tryptophan [PMID 31054353]; aflatoxin B1 [PMID 30157460]; all-trans-retinoic acid [PMID 33167477]; benzo[a]pyrene [PMID 27901495, 30157460]; benzo[e]pyrene [PMID 30157460]; cisplatin [PMID 27392435]; cobalt dichloride [PMID 20105288]; cyclosporin A [PMID 20106945]; dioxygen [PMID 17175027]; hydralazine [PMID 17183730]; manganese(II) chloride [PMID 17175027]; methapyrilene [PMID 30157460]; methylmercury chloride [PMID 28001369]; sunitinib [PMID 31533062]; valproic acid [PMID 17183730].